Pathway: lycopene biosynthesis
Organism: Pseudescherichia vulneris (Escherichia vulneris)

Class: Carotenoid biosynthesis

Member: Phytoene desaturase (lycopene-forming), gene crtI, UniProt P22871, EC 1.3.99.31
  15-cis-phytoene + 4 A = all-trans-lycopene + 4 AH2 [RHEA:15585]
  Cofactors: FAD
  Function: This enzyme converts phytoene into lycopene via the intermediaries of phytofluene, zeta-carotene and neurosporene by the introduction of four double bonds.
